Reaction: 5-N-Acetyl-7-N-(D-alanyl)-legionaminic acid + CTP <=> CMP-5-N-acetyl-7-N-(D-alanyl)-legionaminic acid + Diphosphate
KEGG reaction R12562

## Equation
5-N-Acetyl-7-N-(D-alanyl)-legionaminic acid + CTP <=> CMP-5-N-acetyl-7-N-(D-alanyl)-legionaminic acid + Diphosphate

## Compounds
Diphosphate (C00013, H4P2O7)
CTP (C00063, C9H16N3O14P3)
5-N-Acetyl-7-N-(D-alanyl)-legionaminic acid (C22250, C14H25N3O8)
CMP-5-N-acetyl-7-N-(D-alanyl)-legionaminic acid (C22251, C23H37N6O15P)

## Substrate-product pairs
5-N-Acetyl-7-N-(D-alanyl)-legionaminic acid / CMP-5-N-acetyl-7-N-(D-alanyl)-legionaminic acid (RC00152)

## Pathways
Biosynthesis of various nucleotide sugars (map00541)
Metabolic pathways (map01100)
Biosynthesis of nucleotide sugars (map01250)

## Modules
CMP-Leg5Ac7Ala biosynthesis, UDP-GlcNAc => CMP-Leg5Ac7Ala (M01012)

## Enzymes
(EC 2.7.7.-)

## Orthologs
5-N-acetyl-7-N-(D-alanyl)-legionaminic acid cytidylyltransferase (lea7, K24307)

## Comment
cytidylyltransferase

## References
Li X et al. Structural and genetic characterization of the O-antigen of Escherichia coli O161 containing a derivative of a higher acidic diamino sugar, legionaminic acid. Carbohydr Res 345:1581-7 (2010) PMID:20510395
